corianin
Drosophila melanogaster, Comparative Toxicogenomics Database, MeSH C052749

Interactions in context:
- corianin inhibits the reaction [gamma-Aminobutyric Acid results in increased activity of RDL protein] (PMID 8982503)
